RHEA:11220: a 5'-end (5'-triphosphoguanosine)-(purine-ribonucleoside) in mRNA + S-adenosyl-L-methionine = a 5'-end (N(7)-methyl 5'-triphosphoguanosine)-(purine-ribonucleoside) in mRNA + S-adenosyl-L-homocysteine

Participants:
- a 5'-end (5'-triphosphoguanosine)-(purine-ribonucleoside) in mRNA: GENERIC:13407; reactive part a 5'-(5'-triphosphoguanosine)-(purine-ribonucleoside) residue (CHEBI:136896)
- S-adenosyl-L-methionine [S-adenosyl-L-methionine zwitterion]: CHEBI:59789; formula C15H23N6O5S, charge 1; SMILES C[S+](CC[C@H]([NH3+])C(=O)[O-])C[C@H]1O[C@@H](n2cnc3c(N)ncnc32)[C@H](O)[C@@H]1O
- a 5'-end (N(7)-methyl 5'-triphosphoguanosine)-(purine-ribonucleoside) in mRNA: GENERIC:12925; reactive part a 5'-(N(7)-methyl 5'-triphosphoguanosine)-(purine-ribonucleoside) residue (CHEBI:133968)
- S-adenosyl-L-homocysteine [S-adenosyl-L-homocysteine zwitterion]: CHEBI:57856; formula C14H20N6O5S, charge 0; SMILES Nc1ncnc2c1ncn2[C@@H]1O[C@H](CSCC[C@H]([NH3+])C(=O)[O-])[C@@H](O)[C@H]1O
Reaction SMILES (left to right): *O[C@H]1[C@@H](O)[C@H](*)O[C@@H]1COP(=O)([O-])OP(=O)([O-])OP(=O)([O-])OC[C@H]1O[C@@H](N2C=NC3=C2N=C(N)NC3=O)[C@H](O)[C@@H]1O.C[S+](CC[C@H]([NH3+])C(=O)[O-])C[C@H]1O[C@@H](N2C=NC3=C2N=CN=C3N)[C@H](O)[C@@H]1O>>*O[C@H]1[C@@H](O)[C@H](*)O[C@@H]1COP(=O)([O-])OP(=O)([O-])OP(=O)([O-])OC[C@H]1O[C@@H](N2C=[N+](C)C3=C2N=C(N)NC3=O)[C@H](O)[C@@H]1O.NC1=NC=NC2=C1N=CN2[C@@H]1O[C@H](CSCC[C@H]([NH3+])C(=O)[O-])[C@@H](O)[C@H]1O
Status: approved, chemically balanced.
Cross-references: KEGG R03805
Specific form of: a 5'-end (5'-triphosphoguanosine)-ribonucleoside in mRNA + S-adenosyl-L-methionine = a 5'-end (N(7)-methyl 5'-triphosphoguanosine)-ribonucleoside in mRNA + S-adenosyl-L-homocysteine (RHEA:67008)
General form of 2 reaction(s):
- a 5'-end (5'-triphosphoguanosine)-adenosine in mRNA + S-adenosyl-L-methionine = a 5'-end (N(7)-methyl 5'-triphosphoguanosine)-adenosine in mRNA + S-adenosyl-L-homocysteine (RHEA:60852)
- a 5'-end (5'-triphosphoguanosine)-guanosine in mRNA + S-adenosyl-L-methionine = a 5'-end (N(7)-methyl 5'-triphosphoguanosine)-guanosine in mRNA + S-adenosyl-L-homocysteine (RHEA:60856)

Literature: PMID:1058472, PMID:27317694, PMID:1194287, PMID:629955, PMID:1194286
